SynGO synapse annotation of Camk4
Organism: Mus musculus
Type: Gene Ontology causal activity model
Rationale: The paper examines the implications of the targeted deletion of Calcium /Calmodulin kinase IV. Figure 3C and figure 5B show impairment in LTP in CA1 neurons. The impairment is stronger if four tetanic stimulations are used (5B, in comparison to two stimulations in 3C). Figure 3D: no effect is seen on LTD in CA1 neurons. Figure 6 shows basal and depolarization-induced phosphorylation of CREB in primary cortical neurons of KO, het and WT E14 mice. Phosphorylation is low in the non-stimulated neurons but is dramatically increased upon depolarization of WT and HET neurons. No change is seen in the KO samples, implying that the major activity-dependent kinase phosphorylating CREB is Calcium /Calmodulin kinase IV. Figure 7A,C show (A) and quantify (C) decreased phospho-CREB staining of CA1 neurons of glutamate-perfused hippocampal slices of KO mice compared with WT littermates. Figure 5 and table 1 demonstrate an effect of Calcium /Calmodulin kinase IV KO on synaptic transmission and on LTD in cultured cultured Purkinje neurons. The effect is seen only at the late phase of LTP. Taking together, the paper shows that Calcium /Calmodulin kinase IV is necessary for the phosphorylation of CREB, and that Calcium /Calmodulin kinase IV signaling is important for the generation of proper LTP/LTD.. Experimental description: Male WT and CaMKIV/Gr KO littermate mice at 6-8 weeks of age were anesthetized with inhaled halothane.
Gene products: Camk4

Annotated activities:
1. activity of Camk4 [cell fractionation, field potential recording, knockout, qualitative western immunoblotting: PMID 10964952]
   part of: postsynapse to nucleus signaling pathway (occurs in glutamatergic synapse (part of hippocampal formation)) [PMID 10964952]
2. activity of Camk4 [cell fractionation, field potential recording, knockout, qualitative western immunoblotting: PMID 10964952]
   part of: postsynapse to nucleus signaling pathway (occurs in GABA-ergic synapse (part of cerebellum)) [PMID 10964952]